MNXR130279: aminobutyraldehyde dehydrogenase

Reaction: 2 H(+) (MNXM1) + NADPH (MNXM738702) + 4-nitrobenzoate (MNXM8152) = NADP(+) (MNXM5) + 4-nitrobenzaldehyde (MNXM8151) + H2O (WATER)
Mass and charge balanced.
Compounds:
- H(+) (MNXM1; mnx:PROTON), H, charge 1, SMILES [H+]
- NADPH (MNXM738702; chebi:57783), C21H26N7O17P3, charge -4, SMILES NC(=O)C1=CN([C@@H]2O[C@H](COP(=O)([O-])OP(=O)([O-])OC[C@H]3O[C@@H](N4C=NC5=C4N=CN=C5N)[C@H](OP(=O)([O-])[O-])[C@@H]3O)[C@@H](O)[C@H]2O)C=CC1
- 4-nitrobenzoate (MNXM8152; chebi:142863), C7H4NO4, charge -1, SMILES O=C([O-])C1=CC=C([N+](=O)[O-])C=C1
- NADP(+) (MNXM5; chebi:58349), C21H25N7O17P3, charge -3, SMILES NC(=O)C1=CC=C[N+]([C@@H]2O[C@H](COP(=O)([O-])OP(=O)([O-])OC[C@H]3O[C@@H](N4C=NC5=C4N=CN=C5N)[C@H](OP(=O)([O-])[O-])[C@@H]3O)[C@@H](O)[C@H]2O)=C1
- 4-nitrobenzaldehyde (MNXM8151; chebi:66926), C7H5NO3, charge 0, SMILES O=CC1=CC=C([N+](=O)[O-])C=C1
- H2O (WATER; mnx:WATER), H2O, charge 0, SMILES [H]O[H]
EC numbers: 1.2.1.19 (aminobutyraldehyde dehydrogenase)

The same reaction in each source database:
- SABIO-RK 11151: H2O + NADP+ + p-Nitrobenzaldehyde = H+ + NADPH + p-Nitrobenzoate
